Pathway figure: State-of-the-Art Molecular Oncology of Lung Cancer in Taiwan
Paper: State-of-the-Art Molecular Oncology of Lung Cancer in Taiwan. Yung-Hung Luo, et al. Int J Mol Sci. 2022 Jul;23(13):7037. PMC9266727, F1
Text mining of the figure suggests these Homo sapiens genes: GCLC, GPX2, PGD, G6PD, TKT, TERT, SLC40A1, BLVRB, BLVRA, FECH

Caption: The stress-induced NRF2 antioxidant system can activate a series of downstream genes which ultimately leads toward lung cancer carcinogenesis and progression. Genes activated by the NRF2 transcription factor include those related to glutathione metabolism, thioredoxin-based antioxidant system, NADPH regeneration and heme and iron homeostasis. Subsequent effects, such as detoxification, reactive oxygen species removal, pentose phosphate pathway and inhibition of ferroptosis then follow.
